MNXR112592: R09155

Reaction: chloroethane (MNXM10926) + chloride (MNXM735978) = 1,1-Dichloroethane (MNXM9520)
Not balanced or not checked.
Compounds:
- chloroethane (MNXM10926; chebi:47554), C2H5Cl, charge 0, SMILES CCCl
- chloride (MNXM735978; chebi:17996), Cl, charge -1, SMILES [Cl-]
- 1,1-Dichloroethane (MNXM9520; chebi:81599), C2H4Cl2, charge 0, SMILES CC(Cl)Cl
EC numbers: 1.97.1.-

The same reaction in each source database:
- KEGG R09155: 1,1-Dichloroethane <=> Chloroethane + Hydrochloric acid
- ModelSEED rxn16017 (R09155): H+ + 1,1-Dichloroethane = Cl- + Chloroethane
